Reaction: 11-oxo-beta-amyrin + NADP(+) + 2 H2O = 11alpha-hydroxy-beta-amyrin + H(+) + O2 + NADPH
Mass and charge balanced.
Compounds:
- 11-oxo-beta-amyrin (MNXM1371460; chebi:63184), C30H48O2, charge 0, SMILES CC1(C)CC[C@]2(C)CC[C@]3(C)C(=CC(=O)[C@@H]4[C@@]5(C)CC[C@H](O)C(C)(C)[C@@H]5CC[C@]43C)[C@@H]2C1
- NADP(+) (MNXM5; chebi:58349), C21H25N7O17P3, charge -3, SMILES NC(=O)C1=CC=C[N+]([C@@H]2O[C@H](COP(=O)([O-])OP(=O)([O-])OC[C@H]3O[C@@H](N4C=NC5=C4N=CN=C5N)[C@H](OP(=O)([O-])[O-])[C@@H]3O)[C@@H](O)[C@H]2O)=C1
- H2O (WATER; mnx:WATER), H2O, charge 0, SMILES [H]O[H]
- 11alpha-hydroxy-beta-amyrin (MNXM1371462; chebi:63177), C30H50O2, charge 0, SMILES CC1(C)CC[C@]2(C)CC[C@]3(C)C(=C[C@@H](O)[C@@H]4[C@@]5(C)CC[C@H](O)C(C)(C)[C@@H]5CC[C@]43C)[C@@H]2C1
- H(+) (MNXM1; mnx:PROTON), H, charge 1, SMILES [H+]
- O2 (MNXM735438; chebi:15379), O2, charge 0, SMILES O=O
- NADPH (MNXM738702; chebi:57783), C21H26N7O17P3, charge -4, SMILES NC(=O)C1=CN([C@@H]2O[C@H](COP(=O)([O-])OP(=O)([O-])OC[C@H]3O[C@@H](N4C=NC5=C4N=CN=C5N)[C@H](OP(=O)([O-])[O-])[C@@H]3O)[C@@H](O)[C@H]2O)C=CC1

The same reaction in each source database:
- ModelSEED: NADPH + O2 + H+ + 11alpha-Hydroxy-beta-amyrin = 2 H2O + NADP + 11-Oxo-beta-amyrin

Names: 11alpha-hydroxy-beta-amyrin,NADPH:oxygen 11-oxidoreductase; 11alpha-hydroxy-beta-amyrin dehydrogenase; R09816
EC numbers: 1.14.13.134 (Transferred entry: 1.14.14.152)
Source identifiers: ModelSEED rxn16657
MetaNetX MNXR173843
